# TreR - Enterobacteriales

Organism: Enterobacteriales
Source: RegPrecise 3
Regulator type: Transcription factor
Regulation mode: repressor
Genomes: Yersinia pestis KIM (2 genes); Photorhabdus luminescens subsp. laumondii TTO1 (2 genes); Klebsiella pneumoniae subsp. pneumoniae MGH 78578 (2 genes); Citrobacter koseri ATCC BAA-895 (2 genes); Serratia proteamaculans 568 (2 genes); Enterobacter sp. 638 (2 genes); Escherichia coli str. K-12 substr. MG1655 (2 genes); Proteus mirabilis HI4320 (4 genes)
Most common sites: TTTCGGGAACGTTCCCATTT, AAATGGGAACGTTCCCATTC, TTTTGGGAACGTTCCCATGA, AACCGGGAACGTTCCCATTC, TTTCGGGAACGTTCCCGTTT, TTATGGGAACGTTCCCATTG

Regulated gene orthologs, most conserved first:
- treB (PTS system, trehalose-specific IIB component (EC 2.7.1.69) / PTS system, trehalose-specific IIC component (EC 2.7.1.69)): 8 of 8 genomes (y0166, plu3288, KPN_04652, CKO_03571, Spro_0529, Ent638_0439, b4240, PMI0291)
- treC (Trehalose-6-phosphate hydrolase (EC 3.2.1.93)): 7 of 8 genomes (y0167, plu3287, KPN_04651, CKO_03572, Spro_0528, Ent638_0438, b4239)
- treP (Trehalose-6-phosphate phosphorylase (EC 2.4.1.216)): 1 of 8 genomes (PMI0290)
- pgmB (beta-phosphoglucomutase): 1 of 8 genomes (PMI0289)
- treY (predicted trehalose-specific porin): 1 of 8 genomes (PMI0288)

Biological process: Trehalose utilization
Effector: Trehalose-6-phosphate
Regulator family: LacI
